SynGO synapse annotation of Kcnd2
GO-CAM causal activity model. Organism: Mus musculus.
Rationale: Shown is an activity-dependent redistribution of Kv4.2 out of dendritic spines in cultured hippocampal neurons. This redistribution requires NMDAR activation and Ca2+ influx and occurs through clathrin-mediated endocytosis. Glycine-induced long-term potentiation (chem-LTP) resulted in concurrent synaptic GluR1 insertion and Kv4.2 internalization. Whole-cell recordings supported these results, showing that endogenous A-type, but not sustained, K+ currents are reduced after chem-LTP induction. Expression of a Kv4.2 dominant-negative mutant was found to increase mEPSC amplitudes and stimuli that induce Kv4.2 internalization resulted in enhanced synaptic currents. Finally, in hippocampal organotypic slice cultures we show that synaptically induced LTP is reduced by hyperpolarization, suggesting that Kv4.2 internalization contributes to LTP. Activity-dependent regulation of Kv4.2 surface expression thus presents a synapse-specific molecular mechanism for the fine-tuning of dendritic signals. Fig.6: "Kv4.2 internalization affects dendritic integration of synaptic input". Experimental description: - Dissociated culture: "Hippocampal primary cultures were prepared from embryonic day 18 Sprague-Dawley rats ..." - Slice: "Hippocampal organotypic slice cultures (400 μm thick) were prepared from postnatal day 7-8 Sprague-Dawley rats after" - Overexpressed KV4g and v4.2g(W362F) are traced back to PMID:16141270 and are of mouse species: "Mouse Kv4.2 cDNA was amplified by PCR from mouse C57..."

Annotated activities:
1. voltage-gated monoatomic ion channel activity involved in regulation of postsynaptic membrane potential, enabled by Kcnd2 [PMID 17582333]
   occurs in: glutamatergic synapse (part of hippocampal formation) [PMID 17582333]

Gene products: Kcnd2